Caption: The synthesis and metabolism of l-arginine, asymmetric dimethylarginine (ADMA), and l-citrulline. l-arginine has multiple metabolic fates, including metabolism by NOS, arginase, and other enzymes. ADMA can compete with l-arginine to reduce the synthesis of NO. Both ADMA and symmetric dimethylarginine (SDMA) come from methylated l-arginine by protein arginine methyltransferase (PRMT). ADMA can be transported to other organs or excreted into the urine. Unlike SDMA, only ADMA can be metabolized by dimethylarginine dimethylaminohydrolase (DDAH)-1 and -2. Alanine-glyoxylate aminotransferase 2 (AGXT2) can metabolize ADMA as well as SDMA. l-citrulline can be generated by NOS, DDAHs, and ornithine carbamoyltransferase (OCT). l-citrulline can be used to make l-arginine via the argininosuccinate (AS) pathway. ADMA can uncouple NOS to produce reactive oxygen species (ROS). ROS can induce PRMT and inhibit DDAH activity, leading to an increase in ADMA.
Paper: Interplay between Oxidative Stress and Nutrient Sensing Signaling in the Developmental Origins of Cardiovascular Disease. You-Lin Tain, et al. Int J Mol Sci. 2017 Apr;18(4):841. PMC5412425, F2
Pathway figure: The synthesis and metabolism of l-arginine, asymmetric dimethylarginine (ADMA), and l-citrulline
